RAP1GAP2 (RAP1 GTPase activating protein 2)
Signalling relations curated in SPIKE. Organism: Homo sapiens.

- Interacts with: YWHAZ (Y2H) [PMID 20936779]; YWHAE (Y2H) [PMID 20936779]